captax
Mus musculus, Comparative Toxicogenomics Database, MeSH C005563

Captax results in increased expression of mRNA:
- Hmox1, Txnrd1 (PMID 23445166)
- Ahr (PMID 21590714)

Captax results in increased secretion of protein:
- Ifng, Il2, Il6 (PMID 22245253)

Captax results in increased expression of protein:
- Cxcl2, Il1a (PMID 23178550)
